# 3-Hydroxyphenylacetate,NADH:oxygen oxidoreductase (3-hydroxylating)
KEGG reaction R03299

[Equation]
3-Hydroxyphenylacetate + Oxygen + NADH + H+ <=> 3,4-Dihydroxyphenylacetate + NAD+ + H2O

[Compounds]
- H2O (C00001, H2O)
- NAD+ (C00003, C21H28N7O14P2)
- NADH (C00004, C21H29N7O14P2)
- Oxygen (C00007, O2)
- H+ (C00080, H)
- 3,4-Dihydroxyphenylacetate (C01161, C8H8O4)
- 3-Hydroxyphenylacetate (C05593, C8H8O3)

[Substrate-product pairs]
- NAD+ / NADH (RC00001)
- 3,4-Dihydroxyphenylacetate / 3-Hydroxyphenylacetate (RC00046)

[Pathways]
- Tyrosine metabolism (map00350)
- Metabolic pathways (map01100)

[Enzymes]
- 4-hydroxyphenylacetate 3-monooxygenase (EC 1.14.14.9)

[Orthologs]
- 4-hydroxyphenylacetate 3-monooxygenase (hpaB, K00483)
- flavin reductase (NADH) (hpaC, K00484)
- anthranilate 3-monooxygenase (FAD) / 4-hydroxyphenylacetate 3-monooxygenase (K16901)
- FAD reductase [NAD(P)H] (K16902)
